agouti signaling protein
KEGG ortholog K08725
Symbol: ASIP

## Pathways
Melanogenesis (map04916)

## Genes in model organisms
Homo sapiens (human): ASIP
Mus musculus (house mouse): a
Danio rerio (zebrafish): asip1

## References
Kwon HY et al. Molecular structure and chromosomal mapping of the human homolog of the agouti gene. Proc Natl Acad Sci U S A 91:9760-4 (1994) PMID:7937887
Hu Y et al. The effect of isoforms of the cell polarity protein, human ASIP, on the cell cycle and Fas/FasL-mediated apoptosis in human hepatoma cells. Cell Mol Life Sci 62:1974-83 (2005) doi:10.1007/s00018-005-5134-z
